# L-cysteinolate dehydrogenase
KEGG ortholog K29130
Symbol: claB, hpsN
EC: 1.1.1.446

## Reactions catalysed
- L-Cysteinal + NAD+ + H2O <=> L-Cysteate + NADH + H+ (R13672)
- L-Cysteinolate + 2 NAD+ + H2O <=> L-Cysteate + 2 NADH + 2 H+ (R13674)
- L-Cysteinolate + NAD+ <=> L-Cysteinal + NADH + H+ (R13671)

## Pathways
- Cysteine and methionine metabolism (map00270)
- Metabolic pathways (map01100)
